MNXR122275: alpha-linolenate Delta6-desaturase

Reaction: (6Z,9Z,12Z,15Z)-octadecatetraenoyl-containing glycerolipid + 2 an oxidized b-type cytochrome + 2 H2O = (9Z,12Z,15Z)-octadecatrienoyl-containing glycerolipid + 2 a reduced b-type cytochrome + O2
Not balanced or not checked.
Compounds:
- (6Z,9Z,12Z,15Z)-octadecatetraenoyl-containing glycerolipid (MNXM146019; chebi:90079), C18H27O*, charge 0, SMILES [*]C(=O)CCCC/C=C\C/C=C\C/C=C\C/C=C\CC
- an oxidized b-type cytochrome (MNXM726594; metacycM:Cytochromes-B-Oxidized), C34H30FeN4O4*, charge -1, SMILES [*][Fe-]123N4C5=CC6=[N+]1C(=CC1=C(C=C)C(C)=C(C=C7C(C)=C(CCC(=O)[O-])C(=[N+]72)C=C4C(CCC(=O)[O-])=C5C)N13)C(C)=C6C=C
- H2O (WATER; mnx:WATER), H2O, charge 0, SMILES [H]O[H]
- (9Z,12Z,15Z)-octadecatrienoyl-containing glycerolipid (MNXM15936; chebi:90078), C18H29O*, charge 0, SMILES [*]C(=O)CCCCCCC/C=C\C/C=C\C/C=C\CC
- a reduced b-type cytochrome (MNXM726611; metacycM:Cytochromes-B-Reduced), C34H30FeN4O4*, charge -2, SMILES [*][Fe-2]123N4C5=CC6=[N+]1C(=CC1=C(C=C)C(C)=C(C=C7C(C)=C(CCC(=O)[O-])C(=[N+]72)C=C4C(CCC(=O)[O-])=C5C)N13)C(C)=C6C=C
- O2 (MNXM735438; chebi:15379), O2, charge 0, SMILES O=O
EC numbers: 1.14.19.47 (acyl-lipid (9-3)-desaturase)

The same reaction in each source database:
- MetaCyc RXN-8347 (alpha-linolenate Delta6-desaturase): a [glycerolipid]-alpha-linolenate + dioxygen + 2 a ferrocytochrome b5 + 2 H+ => a [glycerolipid]-stearidonate + 2 a ferricytochrome b5 + 2 H2O
